Regulon: PedR regulon
Organism: Cyanothece sp. ATCC 51142
Source: RegPrecise 3
Regulator type: Transcription factor
Regulation mode: repressor (activator)
Size: 5 genes in 5 operons
Method: comparative genomics reconstruction; positions are relative to the first gene's start codon
Biological process: Photosynthesis; Carbon fixation
Effector: Trx, thioredoxin protein
Regulator family: LuxR
Regulator locus tag: cce_4720
Regulog: PedR - Cyanobacteria

Regulated operons:
- chlN. Site: AAGTAAGTTTACCT at -365 (score 4.9). Genes: chlN (cce_4534): Light-independent protochlorophyllide reductase subunit N.
- slr1957. Site: AAGCATATCTACTT at -166 (score 4.5). Genes: slr1957 (cce_2950): Conserved hypothetical protein.
- chlL. Site: AAGCAATTTTTCTC at -155 (score 4.3). Genes: chlL (cce_4532): Light-independent protochlorophyllide reductase iron-sulfur ATP-binding protein.
- pedR. Site: AAGTAAATGTACTA at -29 (score 4.7). Genes: pedR (cce_4720): Thioredoxin status sensitive transcription regulator, LuxR family.
- ndhD. Site: GAGTATTTATTCCT at -19 (score 4.2). Genes: ndhD (cce_3522): NADH dehydrogenase subunit.
